Reaction: ethanolamine [side 1] = ethanolamine [side 2]
Mass and charge balanced. Transport between compartments.
Compounds:
- ethanolamine (MNXM218; chebi:57603), C2H8NO, charge 1, SMILES [NH3+]CCO

The same reaction in each source database:
- BiGG: Ethanolamine [cytosol] = Ethanolamine [extracellular]
- BiGG: Ethanolamine [cytosol] = Ethanolamine [mitochondrion]
- BiGG: Ethanolamine [periplasm] = Ethanolamine [extracellular]
- BiGG: Ethanolamine [model boundary] = Ethanolamine [extracellular]
- BiGG: Ethanolamine [model boundary] = Ethanolamine [cytosol]
- MetaCyc: ethanolamine [outside] => ethanolamine [inside]
- Rhea: ethanolamine(in) = ethanolamine(out)
- ModelSEED: Aminoethanol [inside] = Aminoethanol [outside]
- ModelSEED: Aminoethanol [outside] = Aminoethanol [inside]
- VMH: Ethanolamine [extracellular] => Ethanolamine [cytosol]
- VMH: Ethanolamine [extracellular] => Ethanolamine [periplasm]
- VMH: Ethanolamine [cytosol] => Ethanolamine [extracellular]

Names: Ethanolamine transport via diffusion extracellular; Ethanolamine transport to cytoplasm from mito; Ethanolamine transport via diffusion (extracellular); Ethanolamine exchange; Sink etha; ethanolamine transport via diffusion (extracellular); ETHAtex; TRANS-RXN0-476.cp; ethanolamine transport via diffusion; ETHAt

Source identifiers: BiGG ETHAt, BiGG ETHAt_c, BiGG ETHAtex, BiGG EX_etha_e, BiGG SK_etha_c, MetaCyc TRANS-RXN0-476, Rhea 32747, ModelSEED rxn08424, ModelSEED rxn10841, ModelSEED rxn29216, VMH ETHAt, VMH ETHAtex, VMH ETHAtr
MetaNetX MNXR97974
